Pathway figure: Integrated metabolic pathway shows the dynamics of significantly different metabolites (SDMs) during Panxian ham processing
Paper: Combined Application of High-Throughput Sequencing and Metabolomics Reveals Metabolically Active Microorganisms During Panxian Ham Processing. Yu Mu, et al. Front Microbiol. 2019;10:3012. PMC6966718, F2

Caption: The integrated metabolic pathway shows the dynamics of significantly different metabolites (SDMs) during Panxian ham processing. Beneath each metabolite, the color gradient and their values indicate the log2 (fold change) with respect to raw ham: red and blue represent up and downregulation of metabolites, respectively. Glycine, serine, and threonine metabolism, alanine, aspartate, and glutamate metabolism, and arginine and proline metabolism are shown in the blue, yellow, and green areas, respectively.
